Drug: Tefibazumab (USAN/INN)
KEGG drug D06054
Also called: Aurexis (TN)

Properties
- Formula: C6548H10122N1730O2034S44
- Exact mass: 146942.9505
- Mol weight: 147033.74
- Type: Monoclonal antibody

Efficacy
- Antibacterial, Cell adhesion molecule inhibitor

Targets
- clumping factor A

Comment
- Treatment of Staphylococcus aureus infections

Cross-references
- CAS: 521079-87-8
- PubChem: 47207712
